SynGO synapse annotation of Rpl37
Organism: Mus musculus
Type: Gene Ontology causal activity model
Rationale: 14/5/2018 Pim rule: NAS_CPLX_2 rationale: Polyribosomes are present in dendritic spines (PMID:12165474, electron microscopy). The ribosome is the central holoenzyme in the process of "translation (GO:0006412)". RL37 is a generally accepted constituent of the ribosome that together with other ribosomal subunits contributes to the intrinsic activity of the ribosomal complex.. No functions of RL37 are known independent from the ribosomal complex. Inference to term "translation (GO:0006412)" occurs_in "postsynapse (GO:0098794:)" is trivial. C_ref CC: PMID:12165474 (dendritic spine head) P_inf CC: SynGO ID #630 Complex membership: RL37 protein is a fixed member of the 60S ribosomal subunit complex. - Shown in crystal structure (PMID:28138070, see Fig.1, name: eL37) - GO annotations to "structural constituent of ribosome (GO:0003735)" (ISO and IEA). Experimental description: Briefly adult mouse brains (2-16 months, 20 animals, 10 g wet weight) were homogenized ... p. 915
Gene products: Rpl37

Annotated activities:
1. activity of Rpl37 [author statement without traceable support: PMID 16452087]
   part of: translation at postsynapse [PMID 16452087]